NUP37: pathway-derived functional interactions
Reactome functional interaction network. Organism: Homo sapiens.

NUP37 acts on [activation, catalysis, same complex, shared input] KPNB1, RAN.
NUP37 acts on [activation, catalysis] KPNA1.
NUP37 acts on [activation, same complex, shared input] ALYREF, CASC3, EIF4A3, MAGOH, MAGOHB, NCBP1, NCBP2, NXF1, NXF2, NXT1, POLDIP3, RBM8A, RNPS1, SRRM1, UPF3B, XPO1.
NUP37 acts on [activation, shared input] CDC40, CHTOP, DHX38, SARNP, SLU7, SRSF1, SRSF11, SRSF2, SRSF3, SRSF4, SRSF5, SRSF6, SRSF7, SRSF9, THOC1, THOC2, THOC3, THOC5, THOC6, THOC7, U2AF1, U2AF1L4, U2AF2, ZC3H11A.
NUP37 acts on [activation] CPSF1, CPSF2, CPSF3, CPSF4, DDX20, EIF4E, FIP1L1, GEMIN2, GEMIN4, GEMIN5, GEMIN6, GEMIN7, GEMIN8, PHAX, SLBP, SMN1, SNRPB, SNRPD1, SNRPD2, SNRPD3, SNRPE, SNRPF, SNRPG, SNUPN, SYMPK, WDR33.
NUP37 acts on [catalysis, same complex, shared input] AURKB, BIRC5, CDCA8, INCENP, RANBP2.
NUP37 acts on [catalysis, same complex] UBE2I.
NUP37 acts on [catalysis, same reaction] KPNA2.
NUP37 acts on [catalysis] AGO2, GCK, GCKR, HDAC4, HIKESHI, HNRNPC, HSPA1B, IPO8, KPNA3, KPNA4, KPNA5, KPNA7, MDM2, PML, SP100, SUMO1, SUMO2, SUMO3, TOP2A, XPOT.
NUP37 inhibits (-) [inhibition] IRF3, IRF7.
NUP37 is acted on by [catalysis, same complex, shared input] PLK1.
NUP37 is acted on by [catalysis] CCNB1, CCNB2, CDK1, ESPL1, NEK6, NEK9.
NUP37 is functionally linked, without direction, to [same complex, same reaction, shared input] CDC42, DIAPH2.
NUP37 is functionally linked, without direction, to [same complex, shared input] AAAS, AHCTF1, B9D2, BANF1, BUB1, BUB1B, BUB3, CDC20, CDCA5, CENPA, CENPC, CENPE, CENPF, CENPH, CENPI, CENPK, CENPL, CENPM, CENPN, CENPO, CENPP, CENPQ, CENPS, CENPT, CENPU, CKAP5, CLASP1, CLASP2, CLIP1, DSN1, DYNC1H1, DYNC1I1, DYNC1I2, DYNC1LI1, DYNC1LI2, DYNLL1, DYNLL2, EML4, ERCC6L, HMGA1, ITGB3BP, KIF18A, KIF2A, KIF2B, KIF2C, KNL1, KNTC1, MAD1L1, MAD2L1, MAPRE1, MIS12, NDC1, NDC80, NDE1, NDEL1, NPM1, NSL1, NUDC, NUF2, NUP107, NUP133, NUP153, NUP155, NUP160, NUP188, NUP205, NUP210, NUP214, NUP35, NUP42, NUP43, NUP50, NUP54, NUP58, NUP62, NUP85, NUP88, NUP93, NUP98, PAFAH1B1, PDS5A, PDS5B, PMF1, POM121, POM121C, PPP1CC, PSIP1, RAD21, RAE1, RANGAP1, RCC2, RPS27, SEC13, SEH1L, SGO1, SGO2, SKA1, SKA2, SMC1A, SMC3, SPC24, SPC25, SPDL1, STAG1, STAG2, TAOK1, TNPO1, TPR, WAPL, ZW10, ZWILCH, ZWINT.
NUP37 is functionally linked, without direction, to [same reaction] GLE1, PIAS3.
NUP37 is inhibited by (-) [inhibition] ISG15.